SynGO synapse annotation of SCN1A
Organism: Homo sapiens
Type: Gene Ontology causal activity model
Rationale: Electrophysiological characterisation of Na(v)1.1 expressed in sA-201 cells using WC patch-clamp. rule: NAS_MFCC-BP rationale: Protein has voltage-gated ion channel activity and is localized in the presynaptic membrane (show with high-resolution technique). The inference to term 'voltage-gated ion channel activity involved in regulation of presynaptic membrane potential (GO:0099508)' is trivial and non-controversial. Pinf_CC: [P04774] SyNGO ID 1341 (PMID:18079688, EM). Experimental description: The cDNAs of the human NaV1.1 Na+ channel a subunit (hNaV1.1; GenBank sequence NM_006920.4) and of the human NaV1.2 Na+ channel a subunit (hNaV1.2; NM_021007) were provided by Dr. Jeff Clare (Glaxo- SmithKline, Stevenage, Herts, United Kingdom). The NaV1.1 clone is a shorter splice variant, with a deletion of 11 amino acids in the intracellular loop between DI and DII, which has already been used in several studies (Mantegazza et al., 2005; Rusconi et al., 2007; Cestele et al., 2008; Rusconi et al., 2009) and could be the predominant NaV1.1 variant expressed in brain (Schaller et al., 1992).
Gene products: SCN1A

Annotated activities:
1. voltage-gated monoatomic ion channel activity involved in regulation of presynaptic membrane potential, enabled by SCN1A [author statement without traceable support, cell-based assay, over expression analysis, patch-clamp recording: PMID 22150645]